OptFlux repository model iAbaylyiV4: capsaicin biosynthesis
Organism: Acinetobacter baylyi ADP1
2 reactions and 1 gene.
The model file names no subsystems; reactions are grouped by the subsystem or pathway that their identifiers have in BiGG, VMH, KEGG or MetaCyc, so a group may be only a fragment of its pathway.

1. trans-feruloyl-coa hydratase (4.2.1.101-RXN)
   trans-feruloyl-coa + h2o <-> 4-hydroxy-3-methoxyphenyl-beta-hydroxypropionyl-coa  (cytosol)
   Genes: ACIAD_RS07960 [ACIAD1726]

2. vanillin synthase (4.1.2.41-RXN)
   4-hydroxy-3-methoxyphenyl-beta-hydroxypropionyl-coa <-> vanillin + acetyl-coa  (cytosol)
   Genes: ACIAD_RS07960 [ACIAD1726]